Xaa-Pro aminopeptidase 1 (gene XPNPEP1, UniProt Q1JPJ2, BMDBP00641)

Organism: Bos taurus
Type: enzyme
EC: 3.4.11.9
General function: Amino acid transport and metabolism
Specific function: Contributes to the degradation of bradykinin. Catalyzes the removal of a penultimate prolyl residue from the N-termini of peptides, such as Arg-Pro-Pro (By similarity).

Associated metabolites:
L-Proline; Manganese